isopiperitenol dehydrogenase
EC 1.1.1.223
Class: Oxidoreductases > Acting on the CH-OH group of donors > With NAD+ or NADP+ as acceptor
Systematic name: (-)-trans-isopiperitenol:NAD+ oxidoreductase

[Reaction]
- (-)-trans-isopiperitenol + NAD+ = (-)-isopiperitenone + NADH + H+

[Reactions in KEGG]
- (-)-trans-Isopiperitenol + NAD+ <=> (-)-Isopiperitenone + NADH + H+ (R03261)

[Substrates]
- (-)-trans-isopiperitenol; NAD+

[Products]
- (-)-isopiperitenone; NADH; H+

[Pathways]
- Monoterpenoid biosynthesis (map00902)
- Biosynthesis of secondary metabolites (map01110)

[Comment]
- Acts on (-)-trans-isopiperitenol, (+)-trans-piperitenol and (+)-trans-pulegol. Involved in the biosynthesis of menthol and related monoterpenes in peppermint (Mentha piperita) leaves.

[Orthologs]
- isopiperitenol dehydrogenase (K15090)

[History]
- EC 1.1.1.223 created 1989

[References]
- Kjonaas RB et al. Metabolism of monoterpenes: oxidation of isopiperitenol to isopiperitenone, and subsequent isomerization to piperitenone by soluble enzyme preparations from peppermint (Mentha piperita) leaves. Arch Biochem Biophys 238:49-60 (1985) PMID:3885858
